trihazone F biosynthetic gene cluster (FunBGCs FBGC00264)

Organism: Trichoderma harzianum T6776
Core enzymes: PKS-NRPS

Genes, in cluster order
- thnE (THAR02_03175; KKP04695.1; 368 aa, -): trans-acting enoylreductase ThnE
- thnD (THAR02_03176; KKP04696.1; 405 aa, -): FAD-dependent monooxygenase ThnD
- thnC (THAR02_03177; KKP04697.1; 320 aa, +): 2OG-Fe(II)-dependent dioxygenase ThnC
- thnB (THAR02_03178; KKP04698.1; 562 aa, +): major facilitator superfamily transporter ThnB
- thnA (THAR02_03179; KKP04699.1; 4043 aa, +): polyketide synthase-nonribosomal peptide synthetase ThnA

References: PMID 33570538, doi:10.1039/d0ob02545c